clb (ZFIN:ZDB-GENE-070117-2513)
GO-CAM causal activity model. Organism: Danio rerio.

Annotated activities:
- ZDB-GENE-070117-2513 acts causally upstream of or within erythrocyte maturation [mutant phenotype: PMID 9007250]